Reaction: malonyl-CoA C-acyl transferase (1,3,6,8-tetrahydroxynaphthalene forming)
KEGG reaction R10965

## Equation
5 Malonyl-CoA <=> 1,3,6,8-Naphthalenetetrol + 5 CoA + 5 CO2 + H2O

## Compounds
H2O (C00001, H2O)
CoA (C00010, C21H36N7O16P3S)
CO2 (C00011, CO2)
Malonyl-CoA (C00083, C24H38N7O19P3S)
1,3,6,8-Naphthalenetetrol (C04033, C10H8O4)

## Substrate-product pairs
CoA / Malonyl-CoA (RC00004)

## Enzymes
1,3,6,8-tetrahydroxynaphthalene synthase (EC 2.3.1.233)

## Orthologs
1,3,6,8-tetrahydroxynaphthalene synthase (rppA, K19580)
